# WD repeat-containing protein 25
KEGG ortholog K24742
Symbol: WDR25

Functional classification:
  KEGG Orthology (KO) > Brite Hierarchies > Protein families: signaling and cellular processes > Domain-containing proteins not elsewhere classified
  Domain-containing proteins not elsewhere classified > Other domain-containing proteins > WD40 repeat (WDR) domain-containing proteins

Genes in model organisms:
  Homo sapiens (human): WDR25
  Mus musculus (house mouse): Wdr25
  Arabidopsis thaliana (thale cress): AT5G54520
  Rattus norvegicus (rat): Wdr25
  Oryza sativa japonica (Japanese rice): 4329163

References:
  Jin F et al. A novel human gene (WDR25) encoding a 7-WD40-containing protein maps on 14q32. Biochem Genet 42:419-27 (2004) PMID:15587985
